One subsystem of iECUMN_1333, a genome-scale metabolic model of Escherichia coli UMN026: 14 reactions and 13 genes.

1. S-adenosylhomocysteine nucleosidase, EC 3.2.2.9
   S-Adenosyl-L-homocysteine + H2O => Adenine + S-Ribosyl-L-homocysteine  (cytosol)
   Genes: pfs
   Rhea 17806, 17808; KEGG R00194; MetaNetX MNXR95625

2. S-ribosylhomocysteine cleavage enzyme, EC 4.4.1.21
   S-Ribosyl-L-homocysteine => 4,5-dihydroxy-2,3-pentanedione + L-Homocysteine  (cytosol)
   Genes: luxS
   Rhea 17754, 17753; KEGG R01291; MetaNetX MNXR104026

3. 4,5-dihydroxy-2,3-pentanedione cyclization (spontaneous)
   4,5-dihydroxy-2,3-pentanedione => (2R,4S)-2-methyl-2,4-dihydroxydihydrofuran-3-one  (cytosol)
   Genes: none (spontaneous)
   Rhea 35157, 35158; MetaNetX MNXR97442

4. (2R,4S)-2-methyl-2,3,3,4-tetrahydroxytetrahydrofuran synthesis (spontaneous)
   H2O + (2R,4S)-2-methyl-2,4-dihydroxydihydrofuran-3-one => (2R,4S)-2-methyl-2,3,3,4-tetrahydroxytetrahydrofuran  (cytosol)
   Genes: none (spontaneous)
   Rhea 35161, 35162; MetaNetX MNXR101756

5. 4,5-dihydroxy-2,3-pentanedione cyclization (spontaneous)
   4,5-dihydroxy-2,3-pentanedione => H2O + 4-hydroxy-5-methyl-3(2H)-furanone  (cytosol)
   Genes: none (spontaneous)
   MetaNetX MNXR97441

6. Methionine synthase, EC 2.1.1.13
   5-Methyltetrahydrofolate + L-Homocysteine => H+ + L-Methionine + 5,6,7,8-Tetrahydrofolate  (cytosol)
   Genes: metH or metE
   Rhea 11173, 11175; KEGG R00946; MetaNetX MNXR101481

7. Methionine oxidation (spontaneous)
   Hydrogen peroxide + L-Methionine => H2O + L-Methionine Sulfoxide  (cytosol)
   Genes: none (spontaneous)
   MetaNetX MNXR101479

8. L-methionine-S-oxide reductase, EC 1.8.4.14, 1.8.4.13
   L-Methionine Sulfoxide + Reduced thioredoxin => H2O + L-Methionine + Oxidized thioredoxin  (cytosol)
   Genes: (msrA and trxC) or (msrA and trxA)
   KEGG R02025; MetaNetX MNXR101484

9. Methionine oxidation 2 (spontaneous)
   Hydrogen peroxide + L-Methionine => H2O + L-methionine-R-sulfoxide  (cytosol)
   Genes: none (spontaneous)
   MetaNetX MNXR138590

10. L-methionine-R-sulfoxide reductase, EC 1.8.4.14
   L-methionine-R-sulfoxide + Reduced thioredoxin => H2O + L-Methionine + Oxidized thioredoxin  (cytosol)
   Genes: (msrB and trxC) or (msrB and trxA)
   KEGG R07608; MetaNetX MNXR138594

11. Methionine adenosyltransferase, EC 2.5.1.6
   ATP + H2O + L-Methionine => S-Adenosyl-L-methionine + Phosphate + Diphosphate  (cytosol)
   Genes: metK
   Rhea 21082, 21081; KEGG R00177; MetaNetX MNXR101407

12. Homoserine O-succinyltransferase, EC 2.3.1.46
   L-Homoserine + Succinyl-CoA => CoA + O-Succinyl-L-homoserine  (cytosol)
   Genes: metA
   Rhea 22010, 22011; KEGG R01777; MetaNetX MNXR100741

13. O-succinylhomoserine lyase (L-cysteine), EC 2.5.1.48
   L-Cysteine + O-Succinyl-L-homoserine => L-Cystathionine + H+ + Succinate  (cytosol)
   Genes: metB
   Rhea 20398, 20399; KEGG R03260; MetaNetX MNXR104380

14. Cystathionine b-lyase, EC 4.4.1.8
   L-Cystathionine + H2O => L-Homocysteine + Ammonium + Pyruvate  (cytosol)
   Genes: malY or metC
   Rhea 13967, 13965; KEGG R01286; MetaNetX MNXR96469

Genes: pfs, malY, metC, metA, metK, metH, metE, msrA, trxC, trxA, msrB, luxS, metB

Subsystem: Methionine Metabolism